An enzyme

## Reaction
4-trimethylammoniobutanal + NAD+ + H2O = 4-trimethylammoniobutanoate + NADH + 2 H+

## Reactions in KEGG
4-Trimethylammoniobutanal + NAD+ + H2O <=> 4-Trimethylammoniobutanoate + NADH + H+ (R03283)

## Substrates
4-trimethylammoniobutanal; NAD+; H2O

## Products
4-trimethylammoniobutanoate; NADH; H+

## Pathways
Lysine degradation (map00310)
Metabolic pathways (map01100)

Name of this enzyme: 4-trimethylammoniobutyraldehyde dehydrogenase
EC 1.2.1.47
Class: Oxidoreductases > Acting on the aldehyde or oxo group of donors > With NAD+ or NADP+ as acceptor
Systematic name: 4-trimethylammoniobutanal:NAD+ 1-oxidoreductase
Also called: 4-trimethylaminobutyraldehyde dehydrogenase; 4-N-trimethylaminobutyraldehyde dehydrogenase

## Orthologs
aldehyde dehydrogenase family 9 member A1 (ALDH9A1, K00149): human ALDH9A1

## History
EC 1.2.1.47 created 1983

## References
Rebouche CJ and Engel AG. Tissue distribution of carnitine biosynthetic enzymes in man. Biochim Biophys Acta 630:22-9 (1980) PMID:6770910
